SRCAP acts as transcription coactivator in cAMP/PKA signal transduction. (Human)
GO-CAM causal activity model. Organism: Homo sapiens.

Activities:
1. cAMP-dependent protein kinase activity, enabled by cAMP-dependent protein kinase complex [direct assay: PMID 38503280]
   occurs in: nucleus [PMID 21085490]
   part of: cAMP/PKA signal transduction [PMID 11522779]
   indirectly positively regulates (+) step 2 (SRCAP transcription coactivator activity) [direct assay: PMID 38503280]
2. transcription coactivator activity, enabled by SRCAP [direct assay: PMID 11522779]
   input: CREBBP [PMID 10347196, PMID 11522779]
   occurs in: nucleus [PMID 11522779]
   part of: positive regulation of transcription by RNA polymerase II (part of cAMP/PKA signal transduction) [PMID 10347196, PMID 11522779]
   directly positively regulates (+) step 3 (CREBBP transcription coactivator activity) [direct assay: PMID 11522779]
3. transcription coactivator activity, enabled by CREBBP [biological aspect of ancestor: GO_REF:0000033]
   input: CREB1 [PMID 11522779]
   occurs in: nucleus [PMID 12929931]
   part of: positive regulation of transcription by RNA polymerase II (part of cAMP/PKA signal transduction) [GO_REF:0000033]
   directly positively regulates (+) step 4 (CREB1 DNA-binding transcription activator activity, RNA polymerase II-specific) [biological aspect of ancestor: GO_REF:0000033]
4. DNA-binding transcription activator activity, RNA polymerase II-specific, enabled by CREB1 [direct assay: PMID 11522779]
   occurs in: nucleus [PMID 11522779]
   part of: positive regulation of transcription by RNA polymerase II (part of cAMP/PKA signal transduction) [PMID 11522779]

Gene products: CREB1, CREBBP, SRCAP